# Eukaryotic initiation factor 4G
Organism: Homo sapiens
Source: UniProt family, family

Members (3):
- EIF4G1, EIF4G2, EIF4G3